UMP biosynthesis via de novo pathway in Aeromonas hydrophila subsp. hydrophila (strain ATCC 7966 / DSM 30187 / BCRC 13018 / CCUG 14551 / JCM 1027 / KCTC 2358 / NCIMB 9240 / NCTC 8049)

Class: Pyrimidine metabolism

Sub-pathway: (S)-dihydroorotate from bicarbonate
Step 2 of 3: Aspartate carbamoyltransferase catalytic subunit, gene pyrB (AHA_4087), UniProt A0KQG0, EC 2.1.3.2
  carbamoyl phosphate + L-aspartate = N-carbamoyl-L-aspartate + phosphate + H(+) [RHEA:20013]
  Function: Catalyzes the condensation of carbamoyl phosphate and aspartate to form carbamoyl aspartate and inorganic phosphate, the committed step in the de novo pyrimidine nucleotide biosynthesis pathway.
  Evidence for the pathway: by sequence model

Sub-pathway: orotate from (S)-dihydroorotate (quinone route)
Step 1 of 1: Dihydroorotate dehydrogenase (quinone), gene pyrD (AHA_2287), UniProt A0KKK9, EC 1.3.5.2
  (S)-dihydroorotate + a quinone = orotate + a quinol [RHEA:30187]
  Cofactors: FMN
  Location: Cell membrane; Peripheral membrane protein
  Function: Catalyzes the conversion of dihydroorotate to orotate with quinone as electron acceptor.
  Evidence for the pathway: by sequence model
